Pathway figure: Formation of bioactive sphingolipids and toxic deoxy-sphingolipids in mammalian cells
Paper: Solving the Riddle of the Sphinx May Provide New Insights Into Diabetes and Polyneuropathy. Christopher J. Klein. Diabetes. 2015 Mar;64(3):706-708. PMC4876741, Figure 1
Text mining of the figure suggests these Homo sapiens genes: LYST, SPTLC1, BRD2, SPTLC2

Caption: Formation of bioactive sphingolipids and toxic deoxy-sphingolipids in mammalian cells. Sphingolipid de novo synthesis is catalyzed by the enzyme SPTLC through the condensation of palmitoyl-CoA (or other activated fatty acid) and L-serine to form sphinganine. This condensation and ceramide synthesis process takes place in the endoplasmic reticulum (ER). In HSAN1, mutant SPTLCs prefer alanine or glycine instead of serine and form deoxy- or deoxymethyl-sphingolipids, which can no longer be metabolized to complex sphingolipids or degraded by the canonical degradation pathway, thus leading to toxic accumulation. This phenomenon is also seen in diabetes and metabolic syndrome. Under normal conditions, ceramides are transported to the Golgi where the synthesis of sphingomyelin and glycosphingolipids take place. Sphingomyelin and glycosphingolipids are then transported to the plasma membrane.
